Ligand: ITGAL
Organism: Homo sapiens
Protein name: Integrin alpha-L

Receptors in cell-cell communication lists:
1. ICAM1 (Intercellular adhesion molecule 1): listed by HPMR (via LIANA), NicheNet v1, NicheNet v2; most lists have ligand and receptor the other way round
2. CD226 (CD226 antigen): listed by NicheNet v1, NicheNet v2
3. F11R (Junctional adhesion molecule A): listed by NicheNet v1; predicted